Schematic illustration of the activation process of TLR receptors and their downstream signaling molecules upon activation forming the TLR-MYD88-IRAK1/4-TRAF6-NFKB/IRF or TLR3/TLR4-TRIF-IRF/NFKB signaling pathways
The Molecular Basis and Clinical Consequences of Chronic Inflammation in Prostatic Diseases: Prostatitis, Benign Prostatic Hyperplasia, and Prostate Cancer. Saheed Oluwasina Oseni, et al. Cancers (Basel). 2023 Jun;15(12). PMC10296711, F5

A schematic illustration of the activation process of TLR receptors and their downstream signaling molecules upon activation forming the TLR-MYD88-IRAK1/4-TRAF6-NF-κB/IRF or TLR3/TLR4-TRIF-IRF/NF-κB signaling pathways. The illustration also includes the location of common mammalian TLRs, either on the cell membrane or within the cell compartments (Endosome), and their corresponding ligands or agonists. Created with BioRender.com

Candidate Homo sapiens genes, from OCR of the figure and alias matching: LTA, TLR6, TLR2, TLR5, TLR4, TLR10, MYD88, TLR7, TLR8, IRAK1, IRAK4, TLR9, TLR3, TRAF6, TNF, IL6, CCL2, CD86, CD80, TLR1
